Pathway figure: Complement-platelet interactions that can facilitate an inflammatory response that favors atheroma formation
Paper: Platelets and Complement Cross-Talk in Early Atherogenesis. Hugh Kim, et al. Front Cardiovasc Med. 2019;6:131. PMC6742699, Figure 2
Automatic matches of the figure's words to Homo sapiens gene names (unchecked): VWF, C3, PF4, C4A, FH, CP

Caption: Complement-platelet interactions that can facilitate an inflammatory response that favors atheroma formation. Selected interactions between complement and platelets, as described in the manuscript, are highlighted. (a,b) C3a and C5a bind to their cognate receptors to trigger release of factors from α-granules. P-selectin localizes to the platelet surface and is a receptor for leukocyte expressed PSGL-1 and for C3b, the latter which allows for initiation of the AP and amplification of C3a-triggered platelet activation. (c) Complement activation on the platelet surface is dampened by α-granule release of cofactors C4bBP, FH and C1-INH, and δ-granule release of the anti-complement, prothrombotic polyphosphate. Polyphosphate binds to FH and C1-INH, and downregulates complement activation via the CP and the terminal pathway. (d) By binding to C1qR, C1q also triggers α-granule release of P-selectin and chondroitin sulfate (CSA), the latter which enhances the C1q-C1qR interaction, initiating the CP but negatively regulates leukoctye recruitment by interfering with P-selectin-PSGL-1 interactions. (e) Neutrophil-released properdin (P) stabilizes the convertases and is also a receptor for C3(H2O) which complexes with Bb to form the AP C3-convertase, and is a ligand for leukocyte-expressed CR3, thereby facilitating leukocyte cell migration to the site of inflammation. (f) C4a and C3 can activate platelets via distinct interactions with PAR1 and PAR4. (g) Activated platelets are also protected against complement-mediated destruction by granule release of negative regulators of complement, cell surface expressed CD46, CD55, and CD59. (h) Sublytic C5b-9 (sC5b-9) triggers platelet activation with release of VWF, P-selectin and inflammatory cytokines (e.g., IL1), the latter which further promotes inflammation. (i) Ficolins on the surface of activated platelets are receptors for MASPs which can trigger the LP. Release of the isomerase ERp57 modifies the ficolin to limit its functional capacity to trigger complement. C, complement activation pathways; AP, alternative pathway; LP, lectin pathway; CP, classical pathway; PF4, platelet factor 4; C3aR, C3a receptor; C5aR, C5a receptor; C1qR, C1q receptor; P-sel, P-selectin; PSGL-1, P-selectin glycoprotein ligand-1; sC5b-9, sublytic C5b-9; VWF, von Willebrand factor; α, α-granule; δ, δ-granule; ERp57, endoplasmic reticulum protein 57; PAR, protease activated receptor; P, properdin; CR3, complement receptor 3; PolyP, polyphosphate; IL1, interleukin 1.
